Caption: Haemostasis pathway fibrin clotting gathered by the website (available online: www.reactome.org). Platelet activation and formation of the fibrin clot are affected by the proteins found in the present study
Paper: Thirty Minutes of Hypobaric Hypoxia Provokes Alterations of Immune Response, Haemostasis, and Metabolism Proteins in Human Serum. Jochen Hinkelbein, et al. Int J Mol Sci. 2017 Sep;18(9):1882. PMC5618531, F6
Pathway figure: Haemostasis pathway fibrin clotting gathered by the website (available online: www.reactome.org)
